Bordetella bronchiseptica infection
KEGG disease H01083
Category: Bacterial infectious disease

Bordetella bronchiseptica is a common pathogen among dogs and pigs, but has rarely been implicated in human infections. Human infections caused by B. bronchiseptica occur mostly in immunocompromised patients and often present as pneumonia.

Pathogens:
  Bordetella bronchiseptica

Classification:
  Genome-based classification of infectious diseases > Bacterial infections > Infections caused by beta proteobacteria

Cross-references:
  MeSH: D001885

References:
  Meis JF et al. Bordetella bronchiseptica bronchitis in an immunosuppressed patient. Eur J Clin Microbiol Infect Dis 9:366-7 (1990) PMID:2373090
  Papasian CJ et al. Bordetella bronchiseptica bronchitis. J Clin Microbiol 25:575-7 (1987) PMID:3571462
  Petrocheilou-Paschou V et al. Bronchitis caused by Bordetella bronchiseptica in an elderly woman. Clin Microbiol Infect 6:147-8 (2000) doi:10.1046/j.1469-0691.2000.00034-1.x
